Ligand: L-lactic acid
Type: metabolite

Targets:
- HCA1 receptor [Hcar1] (agonist, full agonist; pEC50 2.2-2.8; mouse; PMID 19047060, 20374963)
- HCA1 receptor [HCAR1] (agonist, full agonist, selective; pEC50 1.3-2.9; human; PMID 18952058, 19047060, 20374963, 23396314)